CABIN1 (calcineurin binding protein 1)
Signalling relations curated in SPIKE. Organism: Homo sapiens.

- Upstream: MYC inhibits (-) CABIN1 by transcription regulation. MYC putative target genes [Zeller 2006, PMID 17093053]
- Upstream: ATM regulates (effect not stated) CABIN1 by phosphorylation [Matsuoka 2007, PMID 17525332]
- Interacts with: PPP3CB [PMID 9655484]